Relations of Homo sapiens IDH3A in Comparative Toxicogenomics Database, through Pathway Commons
Gene-to-gene relations here were derived automatically, often by joining two papers through a shared chemical. They need not mean that one gene acts on the other.

IDH3A controls expression of CCNB1 [PMID 26961604]; CDC25C [PMID 26961604].
IDH3A has its expression controlled by NOG [PMID 27188386]; PIK3CA [PMID 20453058].
IDH3A has its state changed by ADIPOQ [PMID 19081562, 27156127]; AKR1C3 [PMID 19010312, 20036328, 27156127]; ATOX1 [PMID 15359738, 32278528]; ATP7A [PMID 11350187, 14985339, 15359738, 15467011, 15923132, 21336677 and 5 more]; ATP7B [PMID 15359738, 16549536, 24368744, 24522273, 32278528]; BMP15 [PMID 22366471, 27156127]; BMP2 [PMID 23313114, 27156127]; CGA [PMID 19501113, 20378682, 22451503, 27156127]; CGB3 [PMID 8263139, 18191855, 19368227, 20130263, 22429990, 22461451 and 2 more]; CGB5 [PMID 8263139, 18191855, 19368227, 20130263, 22429990, 22461451 and 2 more]; CGB8 [PMID 8263139, 18191855, 19368227, 20130263, 22429990, 22461451 and 2 more]; CLDN3 [PMID 15359738, 23053666]; CLDN4 [PMID 15359738, 23053666]; COMT [PMID 15288375, 27156127]; CXCL8 [PMID 25435355, 28238931]; CYP19A1 [PMID 9435150, 16024248, 16030167, 16054388, 16569475, 21259292 and 4 more]; CYP1A1 [PMID 27156127, 31374317]; CYP2C19 [PMID 9714305, 27156127]; ESR1 [PMID 16061840, 27156127]; ESRRA [PMID 20351196, 27156127]; F2 [PMID 2125206, 16737955]; FGF8 [PMID 27156127]; FGF9 [PMID 22798350, 27156127]; FSHB [PMID 8263139, 17028438, 18535249, 19081562, 19501113, 22067323 and 12 more]; GDF9 [PMID 22366471, 27156127].
IDH3A has its state changed by HSD17B1 [PMID 16054388, 18855374, 27156127]; HSD17B12 [PMID 16166196, 17280614, 17641292, 27156127]; HSD17B2 [PMID 16054388, 27156127]; HSD17B4 [PMID 16054388, 27156127]; HSD17B7 [PMID 16054388, 27156127]; HSPA1A [PMID 25435355, 31730894]; IGF1 [PMID 17656051, 19081562, 21239528, 21315524, 22798350, 23152920 and 2 more]; IGF2 [PMID 24055520, 27156127]; IL6 [PMID 16737955, 24576911]; LEP [PMID 10965932, 16737955]; LHB [PMID 8263139, 19394185, 23433069, 27156127]; MTHFR [PMID 15359738, 24583748]; NAMPT [PMID 23315983, 27156127]; PRL [PMID 2943108, 12650681, 27156127]; SCO1 [PMID 15359738, 21563821]; SCO2 [PMID 15359738, 21563821, 23345593]; SELENBP1 [PMID 15359738, 23720494]; SLC11A2 [PMID 16737955, 23764342]; SLC30A10 [PMID 16737955, 22926781, 24576911, 26628504, 28860195]; SLC31A1 [PMID 15359738, 25594011, 32278528]; SLC31A2 [PMID 15359738, 24522273]; SLC39A14 [PMID 16737955, 24576911, 28860195]; SLC40A1 [PMID 16737955, 22178646]; SMIM1 [PMID 15359738, 23720494]; SULT1E1 [PMID 27156127].
IDH3A has its state changed by TF [PMID 8782865, 16737955]; TGFB1 [PMID 18635743, 27156127]; TNF [PMID 16030167, 27156127]; TRPV6 [PMID 16737955, 21146870].
IDH3A is affected by (+)-artemisinin [PMID 30818834]; 17beta-estradiol [PMID 27156127, 31614463]; 2,2',4,4'-Tetrabromodiphenyl ether [PMID 31675489]; 2,4,6-tribromophenol [PMID 31675489]; 2,4-dibromophenyl 2,4,6-tribromophenyl ether [PMID 31675489]; 3,6-diamino-10-methylacridinium chloride [PMID 30818834]; 4,4'-sulfonyldiphenol [PMID 31121516]; 5-methyl-4-oxido-2-pyrazin-4-iumcarboxylic acid [PMID 25352640]; Arsenic [PMID 25304211]; Bisphenol B [PMID 34186270]; Copper [PMID 20971185]; Lactic Acid [PMID 30851411]; Manganese; acrolein [PMID 32845096]; aflatoxin B1 [PMID 24211421, 27153756]; belinostat [PMID 26272509, 27188386]; benzo[a]pyrene [PMID 24464499, 25435355, 26238291]; berberine [PMID 30818834]; bisphenol A [PMID 24909818, 31675489, 37567409]; bisphenol F [PMID 34186270]; bleomycin A5 [PMID 21040473]; bortezomib [PMID 30818834]; cannabidiol [PMID 27714895, 30096889]; carbamazepine [PMID 25979313]; chlormidazole [PMID 30818834].
IDH3A is affected by decabromodiphenyl ether [PMID 31675489]; deguelin [PMID 33512557]; dorsomorphin [PMID 27188386]; doxorubicin [PMID 26873546, 29803840]; entinostat [PMID 26272509, 27188386]; fluoxastrobin [PMID 30818834]; formaldehyde [PMID 23649840]; hydrogen peroxide [PMID 24211421]; ivermectin [PMID 32959892]; lead(0) [PMID 28903495]; mercury dibromide [PMID 26272509, 27188386]; methyl methanesulfonate [PMID 23649840]; methylmercury chloride [PMID 28001369]; microcystin RR [PMID 19111056]; nickel atom [PMID 24084258, 25583101]; oxidopamine [PMID 19763263]; ozone [PMID 32845096, 35430440]; panobinostat [PMID 26272509, 27188386]; paracetamol [PMID 25704631]; perfluorooctanoic acid [PMID 26879310]; phenylmercury acetate [PMID 26272509, 27188386]; piroxicam [PMID 21858171]; pyridaben [PMID 30818834]; rotenone [PMID 19763263, 30818834, 33512557, 35544339]; sodium dodecyl sulfate [PMID 21469165].
IDH3A is affected by tebufenpyrad [PMID 33512557]; thapsigargin [PMID 22378314]; thifluzamide [PMID 33512557]; trichostatin A [PMID 24935251, 28542535]; triclosan [PMID 30510588]; trifloxystrobin [PMID 30818834]; tunicamycin [PMID 22378314]; valproic acid [PMID 23179753, 24383497, 24935251, 26272509, 27188386, 28001369 and 1 more]; vorinostat [PMID 17593366].
IDH3A is in a complex with ESR1.